A compound

Properties
Formula: C20H30O
Exact mass: 286.2297
Mol weight: 286.45

Reactions
Retinol <=> this compound (R02369)
this compound + NAD+ <=> 11-cis-Retinal + NADH + H+ (R03048, EC 1.1.1.315, 1.1.1.-)
11-cis-Retinyl palmitate + H2O <=> this compound + Hexadecanoic acid (R03049, EC 3.1.1.63)
this compound + NADP+ <=> 11-cis-Retinal + NADPH + H+ (R08380, EC 1.1.1.-)
Palmitoyl-CoA + this compound <=> CoA + 11-cis-Retinyl palmitate (R08381, EC 2.3.1.76)
Retinyl ester + H2O <=> this compound + Fatty acid (R08388, EC 3.1.1.64)
Palmitoylphosphatidylcholine + this compound <=> 11-cis-Retinyl palmitate + 2-Acyl-sn-glycero-3-phosphocholine (R08389, EC 2.3.1.135)

Pathways
Retinol metabolism (map00830)
Metabolic pathways (map01100)

Classification
Lipids > PR  Prenol lipids > PR01 Isoprenoids > PR0109 Retinoids

Name of this compound: 11-cis-Retinol
KEGG compound C00899

Cross-references
CAS: 22737-96-8
PubChem: 4155
ChEBI: 16302
LIPIDMAPS: LMPR01090005
J-GLOBAL: J641.433H
